Pathway figure: Cav-1 in angiogenesis and neurogenesis
Paper: A review of the role of cav-1 in neuropathology and neural recovery after ischemic stroke. Qianyi Huang, et al. J Neuroinflammation. 2018;15:348. PMC6302517, Fig. 2
Candidate Homo sapiens genes, from OCR of the figure and alias matching: GRIN1, GRIN3A, GRIN3B, NTRK2, CAV1, GRIN2C, PRKAR2B, VEGFD, PGF, GRIN2A, PRKAR1A, MAPK3, PRKACA, PRKACG, PRKACB, CAMK2B, GRIN2D, PRKAR2A, PRKAR1B, GRIN2B, VEGFC, VEGFA, VEGFB

Caption: The role of cav-1 in angiogenesis and neurogenesis. Cav-1 is essential for NO-mediated angiogenesis and VEGF-induced angiogenesis. VEGF can promote NO production and NO can increase the expression of VEGF. Cav-1/VEGF-dependent pathway is important for neurogenesis, and cav-1 enhances NMDAR (P-Src, P-CaMKII, P-ERK1/2), TrkB signaling (P-TrkB, P-Akt), and PKA signaling, and augments dendritic growth and arborization. Methyl-D-aspartate receptor (NMDAR), calcium/calmodulin-dependent protein kinase II (CaMKII), phosphorylated (P)-extracellular signal-regulated kinase (ERK), tyrosine kinase B receptor (TrkB), cAMP-dependent protein kinase (PKA)
